# Lrrc4b
Organism: Rattus norvegicus
Protein name: Leucine-rich repeat-containing protein 4B

Receptors in cell-cell communication lists:
- Ptprd: listed by ConnectomeDB2025; inferred from the human pair; PMID 20139422, 23345436
- Ptprf (Receptor-type tyrosine-protein phosphatase F): listed by ConnectomeDB2025; inferred from the human pair; PMID 19252495, 20139422, 23345436
- Ptprs (Receptor-type tyrosine-protein phosphatase S): listed by ConnectomeDB2025; PMID 20139422, 23345436, 29934346